GHRH (Homo sapiens): relations recorded in Comparative Toxicogenomics Database
Gene-to-gene relations here were derived automatically, often by joining two papers through a shared chemical. They need not mean that one gene acts on the other.

GHRH catalyses a step that precedes the step catalysed by CGA [PMID 22308467, 23071612]; CGB3 [PMID 19541795, 22308467]; CGB5 [PMID 19541795, 22308467]; CGB8 [PMID 19541795, 22308467]; LHB [PMID 22308467, 23071612].
GHRH changes the state of ARRB2 [PMID 22308467, 25191754]; CARM1 [PMID 20360387, 22308467]; DISC1 [PMID 16293762, 22308467]; ESR1 [PMID 20360387, 22308467]; GLP1R [PMID 22308467, 25191754]; GRK2 [PMID 22308467, 25191754]; HRH2 [PMID 22308467]; INHBA [PMID 20074812, 22308467]; PDE4B [PMID 16293762, 22308467]; PRL [PMID 20074812, 22308467]; PTK2 [PMID 12826277, 22308467]; RAP1B [PMID 21693435, 22308467]; TFF1 [PMID 20360387, 22308467].
GHRH controls production of 3',5'-cyclic AMP [PMID 22308467].
GHRH has its expression controlled by NOG [PMID 27188386].
GHRH is affected by 5-methyl-4-oxido-2-pyrazin-4-iumcarboxylic acid [PMID 8923850]; Aflatoxin B2 alpha [PMID 30157460]; Resveratrol [PMID 23557933]; aflatoxin B1 [PMID 27153756]; benzo[a]pyrene [PMID 27901495, 30157460]; bisphenol A [PMID 17010207, 22687993, 25181051, 32028606, 32156529]; butanal [PMID 26079696]; dorsomorphin [PMID 27188386]; fonofos [PMID 22847954]; parathion [PMID 22847954]; terbufos [PMID 22847954]; trichostatin A [PMID 26272509, 27188386]; vorinostat [PMID 27188386].